Reaction: 1-Alkyl-2-acylglycerol + CDP-choline <=> 1-Radyl-2-acyl-sn-glycero-3-phosphocholine + CMP
KEGG reaction R07389

Equation:
1-Alkyl-2-acylglycerol + CDP-choline <=> 1-Radyl-2-acyl-sn-glycero-3-phosphocholine + CMP

Compounds:
* CMP (C00055, C9H14N3O8P)
* CDP-choline (C00307, C14H26N4O11P2)
* 1-Alkyl-2-acylglycerol (C03201, C4H6O4R2)
* 1-Radyl-2-acyl-sn-glycero-3-phosphocholine (C05212, C9H19NO7PR2)

Substrate-product pairs:
* CMP / CDP-choline (RC00002)
* 1-Alkyl-2-acylglycerol / 1-Radyl-2-acyl-sn-glycero-3-phosphocholine (RC00017)

Pathways:
* Ether lipid metabolism (map00565)

Enzymes:
* diacylglycerol cholinephosphotransferase (EC 2.7.8.2)

Orthologs:
* diacylglycerol cholinephosphotransferase (CHPT1, CPT1, K00994): human CHPT1; budding yeast CPT1
* choline/ethanolamine phosphotransferase (CEPT1, K13644): human CEPT1

Cross-references:
* RHEA: 36182
